# Multifunctional cytochrome P450 monooxygenase af510 (gene AF510, UniProt Q4WAZ6, HMDBP12160); also called Fumagillin biosynthesis cluster P450 monooxygenase, Fma-P450

Organism: Aspergillus fumigatus Af293
EC: 1.14.14.184
Specific function: Multifunctional cytochrome P450 monooxygenase; part of the gene cluster that mediates the biosynthesis of fumagillin, a meroterpenoid that has numerous biological activities including irreversible inhibition of human type 2 methionine aminopeptidase (METAP2) (PubMed:23488861, PubMed:24568283). The pathway begins with the conversion of farnesyl pyrophosphate (FPP) to beta-trans-bergamotene by the membrane-bound beta-trans-bergamotene synthase af520 (PubMed:23488861). The initial oxidation of beta-trans-bergamotene by the multifunctional cytochrome P450 monooxygenase af510 involves C-H hydroxylation at the bridgehead C5 position to yield 5R-hydroxyl-beta-trans-bergamotene (PubMed:24568283). Subsequently, a four electron oxidation initiated at C-9 coupled to cleavage of the cyclobutane C5-C8 bond of the bicyclo[3.1.1] core yields the epoxyketone intermediate 5-keto-cordycol (PubMed:24568283). An additional epoxidation reaction also catalyzed by af510 then furnishes the characteristic bisepoxide ketone 5-keto-demethoxyfumagillol (PubMed:24568283). 5-keto-demethoxyfumagillol is then subjected to successive C-6 hydroxylation and O-methylation by the dioxygenase af480 and O-methyltransferase af390-400, respectively, to yield 5-keto-fumagillol, which is then stereoselectively reduced by the keto-reductase af490 to 5R-hydroxy-seco-sesquiterpene (PubMed:24568283). The next step is the polyketide transferase af380-catalyzed transfer of a dodecapentaenoyl group synthesized by the polyketide synthase af370 onto 5R-hydroxy-seco-sesquiterpene which leads to the production of prefumagillin (PubMed:24568283). Finally, oxidative cleavage by the monooxygenase af470 converts prefumagillin to fumagillin (PubMed:24568283).
Domains: p450 (PF00067)

## Associated metabolites
fumagillin; Cyclobutane

## Pathways
terpenoid biosynthesis

## Gene Ontology
Biological process: fumagillin biosynthetic process; terpenoid biosynthetic process
Cellular component: integral to membrane
Molecular function: heme binding; oxidoreductase activity, acting on paired donors, with incorporation or reduction of molecular oxygen; monooxygenase activity; iron ion binding

## References
PMID 12075057, PMID 24568283, PMID 16372009, PMID 14913169, PMID 9177176, PMID 18209961, PMID 23488861, PMID 24116213, PMID 24082142